A compound

## Properties
- Formula: C17H24O3
- Exact mass: 276.1725
- Mol weight: 276.37

## Classification
- Phytochemical compounds > Terpenoids > Sesquiterpenoids (C15) > Humulenes

The compound described above: Buddledin A
KEGG compound C09623

## Cross-references
- CAS: 62346-20-7
- PubChem: 11813
- KNApSAcK: C00003105
- NIKKAJI: J19.363A
